formate to nitrite electron transfer

2 reactions in ModelSEED biochemistry, ordered through shared intermediates.

1. menaquinol-cytochrome c reductase (rxn40888): 2 Cytochromes-C-Oxidized + Menaquinols <=> 2 H+ + 2 Cytochromes-C-Reduced + Menaquinones. EC 7.1.1.h
2. formate dehydrogenase (menaquinone) (rxn46636): Formate [outside] + 2 H+ [inside] + Menaquinones [inside] <=> CO2 [outside] + H+ [outside] + Menaquinols [inside]

Classes: Electron Transfer; Anaerobic Respiration; ; Generation of Precursor Metabolite and Energy